desmethylastemizole
Homo sapiens, Comparative Toxicogenomics Database, MeSH C040463

Desmethylastemizole results in decreased activity of protein:
- KCNH1 (PMID 16816845)

Interactions in context:
- desmethylastemizole binds to and results in decreased activity of KCNH2 protein (PMID 10376921)
